PLC-Gamma-Ca2+ pathway regulates axonal TrkB endocytosis and is required for long-distance propagation of BDNF signaling
PLC-γ-Ca2+ pathway regulates axonal TrkB endocytosis and is required for long-distance propagation of BDNF signaling. Guillermo Moya-Alvarado, et al. Front Mol Neurosci. 2024;17:1009404. PMC11040097, F7

Model summarizing the role of known BDNF–TrkB signaling pathways on long-distance BDNF signaling. The findings from our study suggest that BDNF in the axon activates TrkB receptors and PLC-γ, leading to an increase in intracellular calcium concentration (Ca2+). This, in turn, promotes the endocytosis of the receptor and the formation of signaling endosomes. The first step in this process enables the retrograde transport of signaling endosomes to the cell body, contributing to an elevation in CREB phosphorylation and dendritic arborization. Notably, we observed that cell body PLC-γ activity was not essential for CREB phosphorylation induced by axonal BDNF. In previous research, we demonstrated that PI3K activity is not necessary for endocytosis or transport of signaling endosomes but plays a crucial role in mTOR-dependent translation of CREB target genes (). This process was also needed for dendritic arborization induced by BDNF in the axons.

Possible Homo sapiens genes, matched automatically to the figure's text: PIK3CA, PIK3CB, PIK3CD, PIK3CG, PIK3R3, PIK3R4, PIK3R5, PIK3R6, PIK3R1, PIK3R2, CREB1, CREB3, CREB5, CREB3L1, CREB3L2, CREB3L3, CREB3L4, CREM, ATF1, ATF2, MTOR, BDNF, BDNF-AS, NTRK2, DYNC1H1, DYNC1I1, DYNC1I2, DYNC1LI1, DYNC1LI2, DYNLL1, DYNLL2, DYNLRB1, DYNLRB2, DYNLT1, DYNLT3, DYNC2H1, DYNC2LI1, DYNLT2B, DYNC2I1, DYNC2I2, DNAI7, DNAH1, DNAH10, DNAH12, DNAH14, DNAH2, DNAH3, DNAH6, DNAH7, DNAI3, DNAI4, DNAH11, DNAH17, DNAH5, DNAH8, DNAH9, DNAI1, DNAI2, DNAL1, DNAL4, DYNLT2, HSPG2, PLCE1, PLCZ1, PLCB1, PLCB2, PLCB3, PLCB4, PLCD1, PLCD3, PLCD4, PLCG1, PLCG2
